Reaction: Phosphatidylethanolamine(18:1(9Z)/16:0) + H2O = 1-(9Z)-octadecenoyl,2-hexadecanoyl-sn-glycerol 3-phosphate + ethanolamine
Not balanced or not checked.

The same reaction in each source database:
- BiGG: Ethanolamine + H+ + 1-(9Z)-octadecenoyl,2-hexadecanoyl-sn-glycerol 3-phosphate = H2O H2O + Phosphatidylethanolamine(18:1(9Z)/16:0)

Names: Phospholipase D (18:1(9Z)/16:0) (phosphatidylethanolamine)

Source identifiers: BiGG PLDPE_OLE_PALM_c
MetaNetX MNXR162244
